Type: protein
Organism: Homo sapiens

Curated causal relations that act on it:
NSMCE3 (Non-structural maintenance of chromosomes element 3 homolog) up-regulates the activity of [this protein] by binding.
  Evidence (PMID 20864041; in vitro): MAGE-G1 enhances NSE1 ubiquitin ligase activity in vitro.

Ub:E2 (complex: E2 conjugating enzyme, Ubiquitin) up-regulates the activity of [this protein] by ubiquitination.
  Evidence (PMID 34199813; Homo sapiens): The ubiquitination process is mediated sequentially by three classes of enzymes consisting of a Ub-activating enzyme E1, a Ub-conjugating enzyme E2, and a Ub ligase E3. Ub is first activated by E1 in an adenosine 5′-triphosphate (ATP)-dependent manner t

Regulated entity: NSMCE1
Identifier: Q8WV22
Protein name: Non-structural maintenance of chromosomes element 1 homolog